dynein
Signalling relations curated in SPIKE. Organism: Homo sapiens.
complex of microtubule binding motor protein

- Complex with members: DYNLL1, DYNC1H1
- Interacts with: MT [PMID 8448036, 12600311]